Pentose phosphate pathway in Blochmanniella pennsylvanica (strain BPEN)

Class: Carbohydrate degradation

Sub-pathway: D-ribose 5-phosphate from D-ribulose 5-phosphate (non-oxidative stage)
Step 1 of 1: Ribose-5-phosphate isomerase A, gene rpiA (BPEN_263), UniProt Q493E8, EC 5.3.1.6
  aldehydo-D-ribose 5-phosphate = D-ribulose 5-phosphate [RHEA:14657]
  Function: Catalyzes the reversible conversion of ribose-5-phosphate to ribulose 5-phosphate.
  Evidence for the pathway: by sequence model

Sub-pathway: D-ribulose 5-phosphate from D-glucose 6-phosphate (oxidative stage)
Step 2 of 3: 6-phosphogluconolactonase, gene pgl (BPEN_351), UniProt Q492W6, EC 3.1.1.31
  6-phospho-D-glucono-1,5-lactone + H2O = 6-phospho-D-gluconate + H(+) [RHEA:12556]
  Function: Catalyzes the hydrolysis of 6-phosphogluconolactone to 6-phosphogluconate.
  Evidence for the pathway: by sequence model
